Automatic matches of the figure's words to Homo sapiens gene names (unchecked): SRC, STAT3, EGFR

Caption: Schematic representation of different ratios of STAT3α/STAT3β and their functions in therapy sensitivity. (a) The STAT3 signaling pathway confers therapy resistance to cells, mainly by mediating its target genes for cell survival, proliferation and inhibition of apoptosis. It promotes epithelial-mesenchymal transition, restores cancer stem cell properties, enhances DNA repair and attenuates ROS levels. RTK inhibitors can augment cell survival and proliferation via feedback activation of STAT3. Thus, in combination with RTK inhibitors, STAT3 inhibitors can be an effective strategy for therapy resistance. (b) STAT3β activation is better for cell growth inhibition and apoptosis, in contrast with STAT3α functions. Switch regulation for STAT3α to STAT3β is a challenging approach for resensitization to chemotherapy. In the context of a high expression level of STAT3β, RTK inhibitors that activate STAT3 via a feedback loop may be of benefit for cell apoptosis. Abbreviations: AKT, protein kinase B; CSCs, cancer stem cells; EGFR, epidermal growth factor receptor; EMT, epithelial-mesenchymal transition; JAK, Janus kinase; P, phosphorylation; PCBP1, poly-C binding protein-1; ROS, reactive oxygen species; RTKi, receptor tyrosine kinase inhibitor; RTKs, receptor tyrosine kinases; STAT3, signal transducer and activator of transcription 3.
Paper: STAT3, the Challenge for Chemotherapeutic and Radiotherapeutic Efficacy. Ping-Lian Yang, et al. Cancers (Basel). 2020 Sep;12(9):2459. PMC7564975, F2
Pathway figure: Different ratios of STAT3A/STAT3B and their functions in therapy sensitivity
